Organism: Homo sapiens
Location: Membrane; Multi-pass membrane protein
General function: Involved in inward rectifier potassium channel activity
Specific function: Inward rectifier potassium channels are characterized by a greater tendency to allow potassium to flow into the cell rather than out of it. Their voltage dependence is regulated by the concentration of extracellular potassium; as external potassium is raised, the voltage range of the channel opening shifts to more positive voltages. The inward rectification is mainly due to the blockage of outward current by internal magnesium
Domains: IRK (PF01007)

Associated metabolites
Magnesium

Gene Ontology
Component: membrane; cell part
Function: substrate-specific transmembrane transporter activity; inward rectifier potassium channel activity; voltage-gated potassium channel activity; potassium channel activity; cation channel activity; ion channel activity; ion transmembrane transporter activity; transmembrane transporter activity; transporter activity
Process: cation transport; ion transport; transport; establishment of localization; monovalent inorganic cation transport; potassium ion transport

References
PMID 15489334, PMID 16959974, PMID 8995301, PMID 9299242, PMID 9647694

Protein: ATP-sensitive inward rectifier potassium channel 15 (gene KCNJ15, UniProt Q99712, HMDBP08739, locus 21q22.2); also called Inward rectifier K(+) channel Kir1.3, Inward rectifier K(+) channel Kir4.2, Potassium channel, inwardly rectifying subfamily J member 15